Glycan: (Glc)3 (LRha)1
KEGG glycan G08412

## Properties
  Mass: 650.6
  Composition: (Glc)3 (LRha)1

## Cross-references
  CCSD
  GlyTouCan: G03099RZ
  JCGGDB: JCGG-STR029751
